MNXR177554: beta,beta digalactosyldiacylglycerol galactosyltransferase

Reaction: DIACYLGLYCEROL (MNXM1108365) + CPD-10364 (MNXM507002) = D-Galactosyl-12-diacyl-glycerols (MNXM507473) + a 1,2-diacyl-3-O-[beta-D-galactosyl-(1->6)-beta-D-galactosyl]-sn-glycerol (MNXM729296)
Mass and charge balanced.
Compounds:
- DIACYLGLYCEROL (MNXM1108365; seedM:cpd26855), C5H6O5*2, charge 0, SMILES [*]C(=O)OCC(CO)OC([*])=O
- CPD-10364 (MNXM507002; seedM:cpd22652), C23H36O20*2, charge 0, SMILES [*]C(=O)OC[C@H](CO[C@@H]1O[C@H](CO[C@@H]2O[C@H](CO[C@@H]3O[C@H](CO)[C@H](O)[C@H](O)[C@H]3O)[C@H](O)[C@H](O)[C@H]2O)[C@H](O)[C@H](O)[C@H]1O)OC([*])=O
- D-Galactosyl-12-diacyl-glycerols (MNXM507473; seedM:cpd26819), C11H16O10*2, charge 0, SMILES [*]C(=O)OC[C@H](CO[C@@H]1O[C@H](CO)[C@H](O)[C@H](O)[C@H]1O)OC([*])=O
- a 1,2-diacyl-3-O-[beta-D-galactosyl-(1->6)-beta-D-galactosyl]-sn-glycerol (MNXM729296; chebi:87082), C17H26O15*2, charge 0, SMILES [*]C(=O)OC[C@H](CO[C@@H]1O[C@H](CO[C@@H]2O[C@H](CO)[C@H](O)[C@H](O)[C@H]2O)[C@H](O)[C@H](O)[C@H]1O)OC([*])=O
EC numbers: 2.4.1.184 (galactolipid galactosyltransferase)

The same reaction in each source database:
- ModelSEED rxn25788 (beta,beta digalactosyldiacylglycerol galactosyltransferase; RXN-9721.c): CPD-10363 + D-Galactosyl-12-diacyl-glycerols = CPD-10364 + DIACYLGLYCEROL
- ModelSEED rxn25789 (beta,beta digalactosyldiacylglycerol galactosyltransferase; RXN-9721.d): CPD-10363 + D-Galactosyl-12-diacyl-glycerols = CPD-10364 + DIACYLGLYCEROL
